A mathematical model

Compartments: default (size 1); intracell (size 10.2); extracell (size 22.8)

Species
- K_ECF [extracell]: simple molecule; initial 0.175137
- K_ICF [intracell]: simple molecule; initial 0.897326
- K_urin [default]: simple molecule; initial 0
- K_tiss [default]: simple molecule; initial 1509.6
- K_sal [default]: simple molecule; initial 4.53819
- met_act [default]: unknown; initial 6.24885
- K_milk [default]: unknown; initial 0
- K_ECF_mmol [extracell]: simple molecule; initial 0
- K_ICF_mmol [intracell]: simple molecule; initial 0
- K_git [default]: simple molecule; initial 43.1366
- Gluc_b [extracell]: unknown; initial 0.546566
- ins_b [extracell]: unknown; initial 21.8533
- Gluc_stor [default]: unknown; initial 3647.75
- Gluc_prod [default]: unknown; initial 34.0337
- src_metact [default]: degraded; initial 0; fixed
- snk_metact [default]: degraded; initial 0; fixed
- src_Kgit [default]: degraded; initial 0; fixed
- src_Glucb [extracell]: symbol src_Glucblood; degraded; initial 0; fixed
- src_Gprod [default]: symbol s23; degraded; initial 0; fixed
- snk_Kecf [default]: symbol sa4_degraded; degraded; initial 0; fixed
- Gluc_use [default]: symbol s24; degraded; initial 0
- src_ins [extracell]: symbol src_insnew; degraded; initial 0; fixed
- snk_ins [extracell]: symbol snk_insnew; degraded; initial 0; fixed

Reactions
1. DmMa: src_metact [default] => met_act [default]
   rate = p45 + p42 * dmi^2 / (dmi^2 + p43^2)
2. GbGs: Gluc_b [extracell] => Gluc_stor [default]
   stimulators: ins_b [extracell], Gluc_prod [default]
   rate = Gluc_feed^10 / (Gluc_feed^10 + p1^10) * p12 * Gluc_prod * p57^10 / (Gluc_stor^10 + p57^10) * ins_b * Gluc_b * p36^10 / (p36^10 + p55^10)
3. GpGb: Gluc_prod [default] => Gluc_b [extracell]
   rate = (p37 + p39 * Gluc_prod) * 1 / (1 + (Gluc_b / p50)^10)
4. GpGs: Gluc_prod [default] => Gluc_stor [default]
   rate = p51 * Gluc_prod * p57^10 / (Gluc_stor^10 + p57^10) * p62^10 / (p62^10 + p55^10)
5. GsGb: Gluc_stor [default] => Gluc_b [extracell]
   rate = 1 / (1 + (Gluc_feed / p1)^10) * p17 * (p7 - Gluc_b) * Gluc_stor^10 / (Gluc_stor^10 + p35^10) + 1 / (1 + (p64 / p55)^10) * p65^10 / (p65^10 + Gluc_b^10) * p63 * Gluc_stor^10 / (Gluc_stor^10 + p35^10)
6. GsGp: Gluc_stor [default] => Gluc_prod [default]
   rate = p60 * 1 / (1 + (Gluc_feed / p61)^5) * Gluc_stor^10 / (Gluc_stor^10 + p35^10)
7. KeKi: K_ECF [extracell] => K_ICF [intracell]
   stimulator: ins_b [extracell]
   rate = (p8 + p9 * ins_b^8 / (ins_b^8 + p3^8)) * K_ECF^2 / (K_ECF^2 + p33^2) * (1 + p21 * pH^10 / (pH^10 + p20^10))
8. KeKs: K_ECF [extracell] => K_sal [default]
   rate = p18 * K_ECF * dmi
9. KeKt: K_ECF [extracell] => K_tiss [default]
   stimulator: K_git [default]
   rate = K_git^10 / (K_git^10 + p15^10) * p25 * K_ECF * (p2 - p10)^10 / ((K_tiss - p10)^10 + (p2 - p10)^10)
10. KeKu: K_ECF [extracell] => K_urin [default]
   stimulator: K_git [default]
   rate = (1 + p13 * K_ECF^5 / (K_ECF^5 + p24^5)) * p6 * K_git * (1 + p16 * K_ECF^10 / (K_ECF^10 + p22^10)) + p53 * K_ECF
11. KeMi: K_ECF [extracell] => K_milk [default]
   rate = p52 * p55 * K_ECF^10 / (K_ECF^10 + p40^10)
12. KeR: K_ECF [extracell] => snk_Kecf [default]
   rate = p4 * K_ECF
13. KfKg: src_Kgit [default] => K_git [default]
   rate = p30 * K_feed
14. KgKe: K_git [default] => K_ECF [extracell]
   rate = p31 * K_git
15. KiKe: K_ICF [intracell] => K_ECF [extracell]
   rate = (1 + 1 / (1 + (K_ECF / p29)^10)) * p5 * (1 + 1 / (1 + (pH / p20)^10)) * K_ICF^2 / (K_ICF^2 + p23^2) * (1 + p19 * K_ICF^2 / (K_ICF^2 + p14^2))
16. KsKg: K_sal [default] => K_git [default]
   rate = p32 * K_sal
17. KtKe: K_tiss [default] => K_ECF [extracell]
   inhibitor: K_git [default]
   rate = 1 / (1 + (K_git / p15)^10) * p26 * (p27 - K_ECF) * (K_tiss - p10)^10 / ((K_tiss - p10)^10 + (p38 * 0.99 - p10)^10)
18. MaSnk: met_act [default] => snk_metact [default]
   rate = p44 * met_act
19. SnkGb: Gluc_b [extracell] => Gluc_use [default]
   stimulator: Gluc_prod [default]
   rate = Gluc_b^10 / (Gluc_b^10 + p58^10) * (p28 * Gluc_b + p59 * Gluc_prod * exp((-p66) * p55) + p55 * p47)
20. SnkIn: ins_b [extracell] => snk_ins [extracell]
   rate = p41 * ins_b
21. SrcGb: src_Glucb [extracell] => Gluc_b [extracell]
   rate = p48 * Gluc_feed
22. SrcGp: src_Gprod [default] => Gluc_prod [default]
   rate = (1 - p48) * Gluc_feed
23. SrcIn: src_ins [extracell] => ins_b [extracell]
   stimulator: Gluc_b [extracell]
   rate = p49 * Gluc_b

Rules and equations
- pH = 7.5 - met_act / 40
- dmi = p54 * 487.5 * (1 - sin(pi * time / 12))
- K_feed = p56 * dmi
- Gluc_feed = p46 * dmi
- K_ECF_mmol = K_ECF / p34
- K_ICF_mmol = K_ICF / p34

Parameters
p3 = 22; p4 = 0.0001783; p5 = 0.563; p6 = 0.051; p8 = 0.5994; p9 = 0.4016; p13 = 6.08; p14 = 0.156399; p15 = 32; p16 = 10; p18 = 0.0223; p19 = 0.1373
p20 = 7.38; p21 = 0.1085; p22 = 0.25; p23 = 0.586497; p24 = 0.196281; p25 = 6.6085; p26 = 49.0279; p27 = 0.232635; p29 = 0.117299; p30 = 0.95; p31 = 0.353; p32 = 1.31
p33 = 0.0781997; p42 (src_metact) = 4.5; p43 (T_src_metact) = 10; p44 (snc_metact) = 1.2; p45 (basic_metact) = 3; p46 (src_glucfeed) = 0.0854; p48 (scale_blood_gluc) = 0.08; p49 = 800; p41 = 20; Pi = 3.14159; p52 (kmilk_content) = 1.4; p53 (basal_KeKu) = 0.01
p54 (dmi_percentage) = 1; p55 (Milk_in_l/h) = 0; p56 (perctK_in_dmi) = 0.01137; p34 (con) = 0.0390983; p1 = 40.4; p11 = 860; p12 = 0.0105; p17 = 16; p28 = 25; p37 = 0; p39 = 30; p50 = 0.4
p7 = 0.925; p51 = 0.1; p57 = 3800; p59 = 1; p60 = 2; p61 = 5; p40 = 0.01; p47 = 72; p58 = 0.01; p63 = 800; p64 = 0.2; p65 = 0.3
p66 = 1.4; p2 = 1600; p10 = 1400; p35 = 100; p62 = 1; p38 = 1509.6; p36 = 1

This is Potassium balance in lactating and non-lactating dairy cows (BioModels BIOMD0000000849, file MODEL1710230000_url.xml).